# glycine cleavage system
EC 1.4.1.27
Class: Oxidoreductases > Acting on the CH-NH2 group of donors > With NAD+ or NADP+ as acceptor
Systematic name: glycine:NAD+ 2-oxidoreductase (tetrahydrofolate-methylene-adding)
Also called: GCV

Reaction:
glycine + tetrahydrofolate + NAD+ = 5,10-methylenetetrahydrofolate + NH3 + CO2 + NADH

Reactions in KEGG:
Glycine + Tetrahydrofolate + NAD+ <=> 5,10-Methylenetetrahydrofolate + Ammonia + CO2 + NADH + H+ (R01221)

Substrates:
glycine; tetrahydrofolate; NAD+

Products:
5,10-methylenetetrahydrofolate; NH3; CO2; NADH

Pathways:
Glyoxylate and dicarboxylate metabolism (map00630)
One carbon pool by folate (map00670)

Comment:
The glycine cleavage (GCV) system is a large multienzyme complex that belongs to the 2-oxoacid dehydrogenase complex family, which also includes EC 1.2.1.25, branched-chain alpha-keto acid dehydrogenase system, EC 1.2.1.105, 2-oxoglutarate dehydrogenase system, EC 1.2.1.104, pyruvate dehydrogenase system, and EC 2.3.1.190, acetoin dehydrogenase system. The GCV system catalyses the reversible oxidation of glycine, yielding carbon dioxide, ammonia, 5,10-methylenetetrahydrofolate and a reduced pyridine nucleotide. Tetrahydrofolate serves as a recipient for one-carbon units generated during glycine cleavage to form the methylene group. The GCV system consists of four protein components, the P protein (EC 1.4.4.2, glycine dehydrogenase (aminomethyl-transferring)), T protein (EC 2.1.2.10, aminomethyltransferase), L protein (EC 1.8.1.4, dihydrolipoyl dehydrogenase), and the non-enzyme H protein (lipoyl-carrier protein). The P protein catalyses the pyridoxal phosphate-dependent liberation of CO2 from glycine, leaving a methylamine moiety. The methylamine moiety is transferred to the lipoic acid group of the H protein, which is bound to the P protein prior to decarboxylation of glycine. The T protein catalyses the release of ammonia from the methylamine group and transfers the remaining C1 unit to tetrahydrofolate, forming 5,10-methylenetetrahydrofolate. The L protein then oxidizes the lipoic acid component of the H protein and transfers the electrons to NAD+, forming NADH.

History:
EC 1.4.1.27 created 2020

References:
Motokawa Y and Kikuchi G. Glycine metabolism by rat liver mitochondria. Reconstruction of the reversible glycine cleavage system with partially purified protein components. Arch Biochem Biophys 164:624-33 (1974) PMID:4460882
Hiraga K and Kikuchi G. The mitochondrial glycine cleavage system. Functional association of glycine decarboxylase and aminomethyl carrier protein. J Biol Chem 255:11671-6 (1980) PMID:7440563
Okamura-Ikeda K et al. Purification and characterization of chicken liver T-protein, a component of the glycine cleavage system. J Biol Chem 257:135-9 (1982) PMID:7053363
Fujiwara K et al. Mechanism of the glycine cleavage reaction. Further characterization of the intermediate attached to H-protein and of the reaction catalyzed by T-protein. J Biol Chem 259:10664-8 (1984) PMID:6469978
Okamura-Ikeda K et al. Cloning and nucleotide sequence of the gcv operon encoding the Escherichia coli glycine-cleavage system. Eur J Biochem 216:539-48 (1993) PMID:8375392
